Pathway: D-glucarate degradation
Organism: Escherichia coli (strain K12)

Class: Carbohydrate acid metabolism

Sub-pathway: 2,5-dioxopentanoate from D-glucarate
Step 1 of 2: Glucarate dehydratase, gene gudD (b2787), UniProt P0AES2, EC 4.2.1.40
  D-glucarate = 5-dehydro-4-deoxy-D-glucarate + H2O [RHEA:14573] PMID:10769114, PMID:11513584, PMID:9772162
  L-idarate = D-glucarate [RHEA:35619] PMID:9772162
  Cofactors: Mg(2+)
  Function: Catalyzes the dehydration of D-glucarate or L-idarate to 5-keto-4-deoxy-D-glucarate (5-kdGluc) (PubMed:9772162, PubMed:10769114, PubMed:11513584). Also catalyzes the epimerization of D-glucarate and L-idarate (PubMed:9772162).
  Evidence for the pathway: curator inference
